Other;TF Binding: TF co-factor binding;TF Gene
Organism: Homo sapiens
Source: Lambert2018, tfcat annot

Members (4):
- HDAC5, RCOR2, SUPT5H, ZFPM1